fluvalinate
Mus musculus, Comparative Toxicogenomics Database, MeSH C034227

Interactions in context:
- fluvalinate binds to and results in increased activity of NR1I2 protein (PMID 21115097)
